MNXR181295: alcohol dehydrogenase [NAD(P)+]

Reaction: NADH (MNXM10) + (R)-(+)-citronellal (MNXM5387) = nerol (MNXM740317) + NAD(+) (MNXM8)
Not balanced or not checked.
Compounds:
- NADH (MNXM10; chebi:57945), C21H27N7O14P2, charge -2, SMILES NC(=O)C1=CN([C@@H]2O[C@H](COP(=O)([O-])OP(=O)([O-])OC[C@H]3O[C@@H](N4C=NC5=C4N=CN=C5N)[C@H](O)[C@@H]3O)[C@@H](O)[C@H]2O)C=CC1
- (R)-(+)-citronellal (MNXM5387; chebi:299), C10H18O, charge 0, SMILES CC(C)=CCC[C@@H](C)CC=O
- nerol (MNXM740317; chebi:29452), C10H18O, charge 0, SMILES CC(C)=CCC/C(C)=C\CO
- NAD(+) (MNXM8; chebi:57540), C21H26N7O14P2, charge -1, SMILES NC(=O)C1=CC=C[N+]([C@@H]2O[C@H](COP(=O)([O-])OP(=O)([O-])OC[C@H]3O[C@@H](N4C=NC5=C4N=CN=C5N)[C@H](O)[C@@H]3O)[C@@H](O)[C@H]2O)=C1
EC numbers: 1.1.1.71 (alcohol dehydrogenase [NAD(P)(+)])

The same reaction in each source database:
- ModelSEED rxn35960 (alcohol dehydrogenase [NAD(P)+]; ALCOHOL-DEHYDROGENASE-NADP+-RXN.c.metaexp.CPD-12885_CPD-7978_NAD_NADH; alcohol dehydrogenase [NAD(P)]; alcohol:NAD(P)+ oxidoreductase; aldehyde reductase (NADPH/NADH); retinal reductase): NAD + H+ + Nerol = NADH + (R)-(+)-Citronellal
